MNXR162657: Metabolism (Formation/Degradation) of SerLysHis

Reaction: L-histidine (MNXM1107769) + L-lysine (MNXM1364268) + L-serine (MNXM737787) = Seryl-Lysyl-Histidine (MNXM744881) + 2 H2O (WATER)
Mass and charge balanced.
Compounds:
- L-histidine (MNXM1107769; chebi:57595), C6H9N3O2, charge 0, SMILES [NH3+][C@@H](CC1=CNC=N1)C(=O)[O-]
- L-lysine (MNXM1364268; chebi:32551), C6H15N2O2, charge 1, SMILES [NH3+]CCCC[C@H]([NH3+])C(=O)[O-]
- L-serine (MNXM737787; chebi:33384), C3H7NO3, charge 0, SMILES [NH3+][C@@H](CO)C(=O)[O-]
- Seryl-Lysyl-Histidine (MNXM744881; biggM:serlyshis), C15H27N6O5, charge 1, SMILES N[C@H](CO)C(=O)N[C@@H](CCCC[NH3+])C(=O)N[C@H](CC1=CNC=N1)C(=O)O
- H2O (WATER; mnx:WATER), H2O, charge 0, SMILES [H]O[H]

The same reaction in each source database:
- BiGG SERLYSHISr (Metabolism (Formation/Degradation) of SerLysHis): L-Histidine + L-Lysine + L-Serine = 2 H2O H2O + Seryl-Lysyl-Histidine
- VMH SERLYSHISr: 2 Water + Seryl-Lysyl-Histidine => L-serine + L-lysine + L-histidine
